A pathway in Bos taurus.

Interactions (the order is not curated; it follows the arrows of the diagram):
1. Carcinogen leads to SRC:HSP90AA1:AHR:AIP:PTGES3 complex
2. SRC:HSP90AA1:AHR:AIP:PTGES3 complex leads to AHR + (HSP90AA1, PTGES3, AIP, SRC)
3. AHR leads to ARNT:AHR complex (with ARNT)
4. ARNT:AHR complex leads to XRE (ARNT:AHR complex)
5. P (EGFR) leads to EGFR pathway
6. EGFR pathway leads to TNF
7. TNF inhibits CYP1A1 [nucleus]
8. TNF leads to CYP1B1 [nucleus]
9. CDC37 leads to SRC:CDC37 complex (dashed line)
10. SRC leads to SRC
11. SRC leads to EGFR (dashed line)
12. AHRR [nucleus] inhibits XRE (ARNT:AHR complex)

Also drawn, without a connecting line: Cell proliferation and differentiation (CDKN1A, IGFBP1, HES1, CDKN1B, JUND, filaggrin, BAX, JUN, IL2); GSTA2 [nucleus]; UGT1A6 [nucleus]; ALDH3A1 [nucleus]; CYP1A2 [nucleus]; NQO1 [nucleus]; NFE2L2 [nucleus]; UGT1A1 [nucleus]

Genes and proteins (27): TNF, CDKN1A, NFE2L2, EGFR, SRC, NQO1, GSTA2, IGFBP1, UGT1A6, CYP1B1, ALDH3A1, CYP1A1, HES1, HSP90AA1, CDC37, CDKN1B, JUND, ARNT, AHR, AHRR, AIP, BAX, JUN, UGT1A1, CYP1A2, IL2, PTGES3

Metabolites: Carcinogen (CHEBI:50903)

This is the pathway: Arylhydrocarbon receptor (AhR) signaling pathway
Bos taurus pathway, WikiPathways WP3209
This pathway was inferred from Homo sapiens pathway WP2100 with a 92.0% conversion rate.
Classified as: aryl hydrocarbon receptor signaling pathway

The aryl hydrocarbon receptor (AhR) is a transcription factor (part of the group of nuclear receptors) that responds to the presence of aromatic hydrocarbons. It regulates genes involved xenobiotic metabolism, e.g. cytochrome P450 enzymes.

Diagram labels: TATA; Biotransformation Genes
References:
- Haarmann-Stemmann T et al. (2009) Growth factors, cytokines and their receptors as downstream targets of arylhydrocarbon receptor (AhR) signaling pathways. Biochem Pharmacol. PMID 18848820
- Bock KW et al. (2006) Ah receptor: dioxin-mediated toxic responses as hints to deregulated physiologic functions. Biochem Pharmacol. PMID 16545780
- Rowlands JC et al. (1997) Aryl hydrocarbon receptor-mediated signal transduction. Crit Rev Toxicol. PMID 9099515